# Pseudouridine-5'-monophosphatase (gene HDHD1, UniProt Q08623, HMDBP11776, locus Xp22.32); also called 5'-PsiMPase, Haloacid dehalogenase-like hydrolase domain-containing protein 1, Haloacid dehalogenase-like hydrolase domain-containing protein 1A, Protein GS1

Organism: Homo sapiens
EC: 3.1.3.96
Specific function: Dephosphorylates pseudouridine 5'-phosphate, a potential intermediate in rRNA degradation. Pseudouridine is then excreted intact in urine.

## Reactions
pseudouridine 5'-monophosphate + Water = Pseudouridine + Phosphate (experimental data)

## Associated metabolites
Water; Pseudouridine; Phosphate

## Gene Ontology
Biological process: nucleotide metabolic process; dephosphorylation
Molecular function: phosphatase activity; hydrolase activity; metal ion binding